Curated chemical-gene interactions, Comparative Toxicogenomics Database
Organism: Homo sapiens

The compound results in decreased activity of protein:
- HSD11B2 (PMID 22796344)
- PARK7 (PMID 36842454)
- TPO (PMID 9248629)

The compound results in increased activity of protein:
- CASP3, NFKB1 (PMID 17189834)

Interactions in context:
- the compound inhibits the reaction [Aldosterone results in increased expression of ALPL mRNA] (PMID 29149346)
- [Endosulfan co-treated with the compound] results in increased activity of NFKB1 protein (PMID 17189834)
- the compound inhibits the reaction [Aldosterone affects the localization of NR3C2 protein] (PMID 29149346)
- the compound inhibits the reaction [Aldosterone results in increased activity of NR3C2 protein] (PMID 29149346)
- the compound inhibits the reaction [Lipopolysaccharides results in increased secretion of TNF protein] (PMID 16112155)

Effects on cell and tissue processes:
- Endosulfan promotes the reaction [the compound results in increased apoptotic process], in Neurons, Cell Line, Tumor (PMID 17309119)
- the compound promotes the reaction [Endosulfan results in increased apoptotic process], in Neurons, Cell Line, Tumor (PMID 17309119)
- the compound results in increased apoptotic process, in Neurons, Cell Line, Tumor (PMID 17309119)
- the compound inhibits the reaction [Aldosterone results in increased mineralocorticoid receptor signaling pathway], in Muscle, Smooth, Vascular, Cells, Cultured (PMID 29149346)
- the compound inhibits the reaction [Aldosterone results in increased negative regulation of cell population proliferation], in Liver, Cell Line, Tumor (PMID 29149346)

Compound: Zineb (MeSH D015038)
